(+)-demethylpiperitol (cpd32090) in ModelSEED biochemistry

formula C19H18O6, charge 0, mass 342.348; SMILES Oc1ccc([C@H]2OC[C@H]3[C@@H]2CO[C@@H]3c2ccc3c(c2)OCO3)cc1O; InChIKey CGEORJKFOZSMEZ-MBZVMHRFSA-N

Synonyms: (+)-sesamin monocatechol; (1R,2S,5R,6S)-6-(3,4-dihydroxyphenyl)-2-(3,4-methylenedioxyphenyl)-3,7-dioxabicyclo[3,3,0]octane; 4-[(1S,3aR,4S,6aR)-4-(1,3-benzodioxol-5-yl)tetrahydro-1H,3H-furo[3,4-c]furan-1-yl]benzene-1,2-diol; SC-1

MetaCyc CPD-19800; ChEBI 136542

Formed in:
- (+)-sesamin + THF-GLU-N <=> (+)-demethylpiperitol (rxn42658, EC 2.1.5.1)
- Sesamin + (6S)-5,6,7,8-tetrahydrofolyl-(gamma-L-Glu)(n) <=> (+)-demethylpiperitol + (6R)-5,10-methylenetetrahydrofolyl-(gamma-L-Glu)(n) (rxn51295)
Consumed in:
- THF-GLU-N + (+)-demethylpiperitol <=> (+)-didemethylpinoresinol (rxn45079)
- (+)-demethylpiperitol + (6S)-5,6,7,8-tetrahydrofolyl-(gamma-L-Glu)(n) <=> (+)-didemethylpinoresinol + (6R)-5,10-methylenetetrahydrofolyl-(gamma-L-Glu)(n) (rxn53307)